Curated lipid reactions of one Caenorhabditis elegans enzyme (SwissLipids):

1. 11-methyldodecanoyl-CoA + malonyl-CoA + H+ => 3-oxoisopentadecanoyl-CoA + CO2 + CoA (RHEA:35292)
2. isopentadecanoyl-CoA + malonyl-CoA + H+ => CO2 + 3-oxoisoheptadecanoyl-CoA + CoA (RHEA:35336)

This is elo-5 (Long chain fatty acid elongase 5, Q20300), Caenorhabditis elegans.